Regulon: T-box(Ile) regulon
Species: Thermus aquaticus Y51MC23
Database: RegPrecise 3
Biological process: Amino acid metabolism
Effector: Ile-tRNA
Regulator family: RF00230
Regulog: T-box(Ile) - Deinococcus-Thermus
Regulator type: RNA regulatory element
Size: 1 genes in 1 operons
Method: comparative genomics reconstruction; positions are relative to the first gene's start codon

Regulated operons:
Operon ileS
  Element: TAAAGGCGAGGATGG... at -265 (score 58.8)
  ileS (TaqDRAFT_4339): Isoleucyl-tRNA synthetase (EC 6.1.1.5)
